Organism: Bacillus licheniformis DSM 13
Source: RegPrecise 3
Regulator type: RNA regulatory element
Size: 1 genes in 1 operons
Method: comparative genomics reconstruction; positions are relative to the first gene's start codon

Regulated operons:
Operon ileS
  Element: GAAAAACGTTTGAGA... at -280 (score 100.2)
  ileS (BLi01762): Isoleucyl-tRNA synthetase (EC 6.1.1.5)

Regulon: T-box(Ile) regulon
Biological process: Amino acid metabolism
Effector: Ile-tRNA
Regulator family: RF00230
Regulog: T-box(Ile) - Bacillales
